Odronextamab (USAN)
KEGG drug D11534
Also called: Odronextamab (genetical recombination) (JAN); Ordspono (TN)

Properties
Formula: C6458H9950N1728O2020S46
Exact mass: 145501.6138
Mol weight: 145591.54
Type: Peptide Bispecific antibody
Sequence: (Heavy chain) EVQLVESGGG LVQPGRSLRL SCVASGFTFN DYAMHWVRQA PGKGLEWVSV ISWNSDSIGY ADSVKGRFTI SRDNAKNSLY LQMHSLRAED TALYYCAKDN HYGSGSYYYY QYGMDVWGQG TTVTVSSAST KGPSVFPLAP CSRSTSESTA ALGCLVKDYF PEPVTVSWNS GALTSGVHTF PAVLQSSGLY SLSSVVTVPS SSLGTKTYTC NVDHKPSNTK VDKRVESKYG PPCPPCPAPP VAGPSVFLFP PKPKDTLMIS RTPEVTCVVV DVSQEDPEVQ FNWYVDGVEV HNAKTKPREE QFNSTYRVVS VLTVLHQDWL NGKEYKCKVS NKGLPSSIEK TISKAKGQPR EPQVYTLPPS QEEMTKNQVS LTCLVKGFYP SDIAVEWESN GQPENNYKTT PPVLDSDGSF FLYSRLTVDK SRWQEGNVFS CSVMHEALHN HYTQKSLSLS LG (Light chain) EIVMTQSPAT LSVSPGERAT LSCRASQSVS SNLAWYQQKP GQAPRLLIYG ASTRATGIPA RFSGSGSGTE FTLTISSLQS EDFAVYYCQH YINWPLTFGG GTKVEIKRTV AAPSVFIFPP SDEQLKSGTA SVVCLLNNFY PREAKVQWKV DNALQSGNSQ ESVTEQDSKD STYSLSSTLT LSKADYEKHK VYACEVTHQG LSSPVTKSFN RGEC (heavy chain) EVQLVESGGG LVQPGRSLRL SCAASGFTFD DYTMHWVRQA PGKGLEWVSG ISWNSGSIGY ADSVKGRFTI SRDNAKKSLY LQMNSLRAED TALYYCAKDN SGYGHYYYGM DVWGQGTTVT VASASTKGPS VFPLAPCSRS TSESTAALGC LVKDYFPEPV TVSWNSGALT SGVHTFPAVL QSSGLYSLSS VVTVPSSSLG TKTYTCNVDH KPSNTKVDKR VESKYGPPCP PCPAPPVAGP SVFLFPPKPK DTLMISRTPE VTCVVVDVSQ EDPEVQFNWY VDGVEVHNAK TKPREEQFNS TYRVVSVLTV LHQDWLNGKE YKCKVSNKGL PSSIEKTISK AKGQPREPQV YTLPPSQEEM TKNQVSLTCL VKGFYPSDIA VEWESNGQPE NNYKTTPPVL DSDGSFFLYS RLTVDKSRWQ EGNVFSCSVM HEALHNRFTQ KSLSLSLG (Disulfide bridge: H22-H96, H141-L214, H154-H210, H233-h229, H236-h232, H267-H327, H373-H431, h22-h96, h137-L'214, h150-h206, h263-h323, h369-h427, L23-L88, L134-L194, L'23-L'88, L'134-L'194)

Efficacy
Antineoplastic, Anti-CD20 antibody, Anti-CD3 antibody

Targets
CD20
CD3E

Pathways of the targets
Hematopoietic cell lineage (hsa04640)

Classification
Anatomical Therapeutic Chemical (ATC) classification > L ANTINEOPLASTIC AND IMMUNOMODULATING AGENTS > L01 ANTINEOPLASTIC AGENTS > L01F MONOCLONAL ANTIBODIES AND ANTIBODY DRUG CONJUGATES > L01FX Other monoclonal antibodies and antibody drug conjugates > L01FX34 Odronextamab
Target-based classification of drugs > Cell surface molecules and ligands > Other cell surface molecules > CD molecules > CD3E
Target-based classification of drugs > Cell surface molecules and ligands > Other cell surface molecules > CD molecules > CD20
New drug approvals in Europe [br08329.html] > European public assessment reports (EPAR) authorised medicine
New drug approvals in the USA, Europe and Japan [br08328.html] > Approval dates by FDA, EMA and PMDA

Comment
Treatment of B-cell malignancies
ATC code: L01FX34

Cross-references
CAS: 1801338-64-6
PubChem: 384585510
